# Ajmalicine + [Reduced NADPH---hemoprotein reductase] + Oxygen <=> Serpentine + [Oxidized NADPH---hemoprotein reductase] + 2 H2O + 2 H+
KEGG reaction R05849

## Equation
Ajmalicine + [Reduced NADPH---hemoprotein reductase] + Oxygen <=> Serpentine + [Oxidized NADPH---hemoprotein reductase] + 2 H2O + 2 H+

## Compounds
  H2O (C00001, H2O)
  Oxygen (C00007, O2)
  H+ (C00080, H)
  [Reduced NADPH---hemoprotein reductase] (C03024)
  [Oxidized NADPH---hemoprotein reductase] (C03161)
  Ajmalicine (C09024, C21H24N2O3)
  Serpentine (C09241, C21H20N2O3)

## Substrate-product pairs
  Ajmalicine / Serpentine (RC01641)

## Pathways
  Indole alkaloid biosynthesis (map00901)
  Metabolic pathways (map01100)
  Biosynthesis of secondary metabolites (map01110)

## Enzymes
  (EC 1.14.14.-)

## Orthologs
  alstonine synthase (CYP71AY1, K23494)

## Comment
  alstonine synthase
